L-isoleucine biosynthesis in Beutenbergia cavernae (strain ATCC BAA-8 / DSM 12333 / CCUG 43141 / JCM 11478 / NBRC 16432 / NCIMB 13614 / HKI 0122)

Class: Amino-acid biosynthesis

Sub-pathway: L-isoleucine from 2-oxobutanoate
Step 2 of 4: Ketol-acid reductoisomerase (NADP(+)), gene ilvC (Bcav_1410), UniProt C5C2I2, EC 1.1.1.86
  (2R)-2,3-dihydroxy-3-methylbutanoate + NADP(+) = (2S)-2-acetolactate + NADPH + H(+) [RHEA:22068]
  (2R,3R)-2,3-dihydroxy-3-methylpentanoate + NADP(+) = (S)-2-ethyl-2-hydroxy-3-oxobutanoate + NADPH + H(+) [RHEA:13493]
  Cofactors: Mg(2+)
  Evidence for the pathway: by sequence model
